Interactions at membranes: signaling via G-proteins
Molecular Interaction Maps of Bioregulatory Networks: A General Rubric for Systems Biology. Kurt W. Kohn, et al. Mol Biol Cell. 2006 Jan;17(1):1-13. PMC1345641, F11

Interactions at membranes: signaling via G-proteins. This classic signaling pathway is here shown in MIM notation. See text for detailed description and discussion.
